Ubiquitin carboxyl-terminal hydrolase 5 (gene USP5, UniProt P45974, HMDBP10125, locus 12p13); also called Deubiquitinating enzyme 5, Isopeptidase T, Ubiquitin thiolesterase 5, Ubiquitin-specific-processing protease 5

Organism: Homo sapiens
Type: enzyme
EC: 3.4.19.12
Location: Cytoplasmic
General function: Involved in ubiquitin thiolesterase activity
Specific function: Cleaves linear and branched multiubiquitin polymers with a marked preference for branched polymers. Involved in unanchored 'Lys-48'-linked polyubiquitin disassembly. Binds linear and 'Lys- 63'-linked polyubiquitin with a lower affinity. Knock-down of USP5 causes the accumulation of TP53/p53 and an increase in TP53/p53 transcriptional activity because the unanchored polyubiquitin that accumulates is able to compete with ubiquitinated TP53/p53 but not with MDM2 for proteasomal recognition
Domains: UBA (PF00627), UCH (PF00443), zf-UBP (PF02148)

Associated metabolites:
Water

Gene Ontology:
Function: cation binding; ubiquitin thiolesterase activity; thiolester hydrolase activity; zinc ion binding; transition metal ion binding; hydrolase activity; catalytic activity; binding; hydrolase activity, acting on ester bonds; metal ion binding; ion binding
Process: metabolic process; catabolic process; macromolecule catabolic process; cellular macromolecule catabolic process; modification-dependent macromolecule catabolic process; modification-dependent protein catabolic process; ubiquitin-dependent protein catabolic process

References:
PMID 15489334, PMID 19608861, PMID 19690332, PMID 17924679, PMID 19413330, PMID 16964243, PMID 9074930, PMID 8723724, PMID 7498549, PMID 7851534, PMID 18482987, PMID 19098288, PMID 16564012